Fes (FES proto-oncogene, tyrosine kinase)
Rattus norvegicus, PhosphoSitePlus kinase-substrate dataset

Notation: residue and position, then seven residues on each side, with modifiable residues in lower case

Substrates (1):
- Dpysl2 (dihydropyrimidinase-like 2): Y32 VNDDQSFyADIYMED (in vivo, human kinase)
